MNXR136877: salicyl alcohol dehydrogenase

Reaction: NADH (MNXM10) + salicylaldehyde (MNXM1593) + H(+) (MNXM1) = salicyl alcohol (MNXM1855) + NAD(+) (MNXM8)
Mass and charge balanced.
Compounds:
- NADH (MNXM10; chebi:57945), C21H27N7O14P2, charge -2, SMILES NC(=O)C1=CN([C@@H]2O[C@H](COP(=O)([O-])OP(=O)([O-])OC[C@H]3O[C@@H](N4C=NC5=C4N=CN=C5N)[C@H](O)[C@@H]3O)[C@@H](O)[C@H]2O)C=CC1
- salicylaldehyde (MNXM1593; chebi:16008), C7H6O2, charge 0, SMILES O=CC1=CC=CC=C1O
- H(+) (MNXM1; mnx:PROTON), H, charge 1, SMILES [H+]
- salicyl alcohol (MNXM1855; chebi:16464), C7H8O2, charge 0, SMILES OCC1=C(O)C=CC=C1
- NAD(+) (MNXM8; chebi:57540), C21H26N7O14P2, charge -1, SMILES NC(=O)C1=CC=C[N+]([C@@H]2O[C@H](COP(=O)([O-])OP(=O)([O-])OC[C@H]3O[C@@H](N4C=NC5=C4N=CN=C5N)[C@H](O)[C@@H]3O)[C@@H](O)[C@H]2O)=C1

The same reaction in each source database:
- ModelSEED rxn12298 (salicyl alcohol dehydrogenase; RXNIM-6207): NAD + Saligenin = NADH + H+ + Salicylaldehyde
